# katE-yxiS

Organism: Bacillus subtilis 168
Source: DBTBS 4.1

Genes
Genes Synonyms Direction Genome position Function COG ID
katE katB - 4008143..4010203 COG0753P
yxiS
- 4007803..4008093

 

Operon evidence: Northern blotting (2.5 kb transcript measured by Yoshida; 2.4 kb transcript measured by Engelmann)
Reference: Engelmann S, et al. (1995), Yoshida K, et al. (2000)

Promoters

Binding factor Regulation Location Absolute position Binding seq.(cis-element) Experimental evidence
SigB Promoter -40:+4 4010232..4010275 TAGCAGTTTATATGAAGAACGCCACGGGTAAATGTGCTGTAGAA Engelmann S, et al. (1995): HB NB DB PE
unknown Promoter -50:+10 4010648..4010707 CTGTGCCTACGGCGATTTTTAACGGATCTCCTTTGACAAACGATAAGATTTTGGCAATGA Engelmann S, et al. (1995): PE

Terminator

Terminator sequence Absolute position Position from stop codon Free energy [kcal/mol] Downstream of
AAAAAGAGACATCCTGTGTCTCTTTTTTTATTGGAAA
     >>>>>>>   <<<<<<<
4007781..4007797
6..22
-9.4
yxiS
